Illustration of p53 TIAs in lymphocytes
Dysfunction of the TP53 tumor suppressor gene in lymphoid malignancies. Zijun Y. Xu-Monette, et al. Blood. 2012 Apr 19;119(16):3668-3683. PMC3335376, F4

Illustration of p53 TIAs in lymphocytes. TIAs of p53, via protein-protein interactions with Bcl-2 family members and the mTOR pathway, induce mitochondria-mediated apoptosis and inhibit autophagy. The mechanism for p53-mediated apoptosis is clear, whereas the autophagic role of p53 is not well elucidated. Under stress, PUMA sequestrates Bcl-2 and Bcl-X(L), which associate with cytoplasmic p53. Within 30 minutes, cytoplasmic p53 and proapoptotic proteins translocate to mitochondria. In mitochondria, p53 releases BAX, BAK, BIM, and BID from Bcl-2, Bcl-X(L), BCL2A1, and Mcl-1; BIK, BAD, and Noxa act in similar ways as p53. Their interactions with antiapoptotic Bcl-2, Bcl-X(L) BCL2A1, and Mcl-1 in the cytoplasm are also shown. In addition, transient association of p53 with tBid (BID cleaved by caspase-8 as a result of death-inducing signaling complex activation in extrinsic apoptosis pathway; not shown) or with BAX, BAK, BID, and BAD activates these proapoptotic proteins through structural changes. BAX, BAK, and BID form homo- or hetero-oligomers and trigger mitochondrial outer membrane permeabilization (MOMP) and consequently cytochrome c (cyt c) release. Cyt c then associates with APAF-1, together activating the downstream caspase cascade leading to apoptosis, preceding a second wave of apoptosis triggered by p53 transcription-dependent activities. The effectors in the mitochondrial pathway of apoptosis might vary in different cells by different stimuli. Green arrows indicate positive protein-protein interactions, and red lines, negative protein-protein interactions. Ub indicates ubiquitination; and VDAC1, voltage-dependent anion-selective channel protein 1.

Candidate Homo sapiens genes, from OCR of the figure and alias matching: BAX, BAD, ME1, MEI1, BID, CASP9, MTOR, CASP3
